MPHOSPH8: innate immunity interactions
Curated in InnateDB. Organism: Homo sapiens.

ZNF597 interacts with MPHOSPH8 (physical association). anti tag coimmunoprecipitation, epithelial cell, embryonic kidney cell line, PMID 26186194